SOAT2
Organism: Homo sapiens
Identifier: O75908
Protein name: Sterol O-acyltransferase 2

Regulation collected from pathway and interaction resources:
1. HNF1B (Hepatocyte nuclear factor 1-beta) acts on SOAT2 [SPIKE; PMID 15961790]
2. HNF4A (Hepatocyte nuclear factor 4-alpha) induces transcription of SOAT2 [ENCODE-proximal, ExTRI, IntAct, PAZAR, DoRothEA confidence A; PMID 22155889]

Intercellular roles and location: intracellular, transmembrane